Organisms with evidence: Catharanthus roseus, Rauvolfia serpentina
Source: MetaCyc

Reaction steps:
1. geranyl diphosphate + H2O => geraniol + diphosphate (EC 3.1.7.11)
   enzyme: geraniol synthase [Ocimum basilicum], encoded by GES (Q6USK1); activated by Mn2+
   enzyme: geraniol synthase [Zea mays], encoded by TPS1 (GRMZM2G049538)
   enzyme: geraniol synthase [Camptotheca acuminata], encoded by GES (A0A109P1X1); cofactors: Mg2+, Mn2+
   enzyme: P-geraniol synthase [Perilla frutescens], encoded by PfTps-PL (Q308N0)
   enzyme: geraniol synthase [Cinnamomum tenuipile], encoded by GES (Q8GUE4); cofactors: Mn2+, Mg2+
   enzyme: C-geranial synthase [Perilla citriodora], encoded by PcTps-C (Q4JHG3); cofactors: Mg2+
2. geraniol + oxygen + a reduced [NADPH-hemoprotein reductase] => (6E)-8-hydroxygeraniol + an oxidized [NADPH-hemoprotein reductase] + H2O (EC 1.14.14.83)
   enzyme: geraniol 10-hydroxylase [Catharanthus roseus], encoded by CYP76B6 (Q8VWZ7)
3. (6E)-8-hydroxygeraniol + NADP+ => (6E)-8-hydroxygeranial + NADPH + H+ (EC 1.1.1.-)
   enzyme: 10-hydroxygeraniol oxidoreductase, gene not recorded (protein acyclic monoterpene primary alcohol oxidoreductase + acyclic monoterpene primary alcohol oxidoreductase); cofactors: Zn2+
4. (6E)-8-hydroxygeranial + NADP+ => (6E)-8-oxogeranial + NADPH + H+ (EC 1.1.1.-)
   enzyme: acyclic monoterpene primary alcohol oxidoreductase [Catharanthus roseus], encoded by 10HGO (Q6V4H0)
5. (6E)-8-hydroxygeraniol + NADP+ => (6E)-8-oxogeraniol + NADPH + H+ (EC 1.1.1.-)
   enzyme: NADPH-10-oxogeraniol dehydrogenase, gene not recorded (protein acyclic monoterpene primary alcohol oxidoreductase + acyclic monoterpene primary alcohol oxidoreductase); cofactors: Zn2+
   follows step 2
6. (6E)-8-oxogeraniol + NADP+ => (6E)-8-oxogeranial + NADPH + H+ (EC 1.1.1.-)
   enzyme: acyclic monoterpene primary alcohol oxidoreductase [Catharanthus roseus], encoded by 10HGO (Q6V4H0)
7. (6E)-8-oxogeranial + NAD(P)H + H+ => (S)-8-oxocitronellyl enol + NAD(P)+ (EC 1.3.1.122)
   enzyme: iridoid synthase [Nepeta racemosa], encoded by NmISY2 (A0A221J5X6)
   enzyme: (S)-8-oxocitronellyl enol synthase [Catharanthus roseus], encoded by ISY (K7WDL7); inhibited by geranate (noncompetitive)
   follows step 4
8. (S)-8-oxocitronellyl enol => (+)-cis,trans-nepetalactol (EC 5.5.1.34)
   enzyme: 8-oxocitronellyl enol cyclase, gene not recorded (protein NEPS1 subunit)
   enzyme: 8-oxocitronellyl enol cyclase [Nepeta racemosa], encoded by NEPS2, NEPS1
9. (+)-cis,trans-nepetalactol + oxygen + a reduced [NADPH-hemoprotein reductase] => 7-deoxyloganetic alcohol + H2O + an oxidized [NADPH-hemoprotein reductase]
   enzyme: nepetalactol monooxygenase [Catharanthus roseus], encoded by CYP76A26 (Caros003676)
10. 7-deoxyloganetic alcohol + oxygen + a reduced [NADPH-hemoprotein reductase] => iridotrial + 2 H2O + an oxidized [NADPH-hemoprotein reductase]
   enzyme: nepetalactol monooxygenase [Catharanthus roseus], encoded by CYP76A26 (Caros003676)
11. iridotrial + oxygen + a reduced [NADPH-hemoprotein reductase] => 7-deoxyloganetate + H2O + an oxidized [NADPH-hemoprotein reductase] + H+
   enzyme: nepetalactol monooxygenase [Catharanthus roseus], encoded by CYP76A26 (Caros003676)
12. UDP-α-D-glucose + 7-deoxyloganetate => H+ + 7-deoxyloganate + UDP (EC 2.4.1.323)
   enzyme: 7-deoxyloganetic acid glucosyltransferase [Catharanthus roseus], encoded by UGT709C2 (U3U992)
13. 7-deoxyloganate + oxygen + a reduced [NADPH-hemoprotein reductase] => loganate + H2O + an oxidized [NADPH-hemoprotein reductase] (EC 1.14.14.85)
   enzyme: 7-deoxyloganate hydroxylase [Catharanthus roseus], encoded by CYP72A224 (Caros005234)
14. S-adenosyl-L-methionine + loganate => S-adenosyl-L-homocysteine + loganin (EC 2.1.1.50)
   enzyme: loganate O-methyltransferase, gene not recorded; inhibited by S-adenosyl-L-homocysteine, loganin
   enzyme: loganate O-methyltransferase [Catharanthus roseus], encoded by LAMT (B2KPR3); inhibited by potassium cyanide, p-chloromercuribenzoate, iodoacetamide, N-methylmaleimide
   enzyme: loganate O-methyltransferase [Catharanthus roseus], encoded by LAMT
15. loganin + oxygen + a reduced [NADPH-hemoprotein reductase] => secologanin + 2 H2O + an oxidized [NADPH-hemoprotein reductase] (EC 1.14.19.62)
   enzyme: secologanin synthase, gene not recorded
   enzyme: secologanin synthase [Catharanthus roseus], encoded by CYP72A1
16. L-tryptophan + H+ => tryptamine + CO2 (EC 4.1.1.28, 4.1.1.105)
   enzyme: tryptophan decarboxylase, gene not recorded; cofactors: pyridoxal 5'-phosphate; inhibited by iodoacetate, borohydride, phenylhydrazine, Hg2+, hydrogen cyanide
   enzyme: L-tryptophan decarboxylase [Sus scrofa], encoded by DDC (P80041); cofactors: pyridoxal 5'-phosphate; inhibited by carbidopa
   enzyme: tryptophan decarboxylase [Camptotheca acuminata], encoded by tdc1 (P93082), tdc2 (P93083)
   enzyme: L-tryptophan decarboxylase, gene not recorded; cofactors: pyridoxal 5'-phosphate; inhibited by tryptamine
   enzyme: L-tryptophan decarboxylase [Homo sapiens], encoded by DDC (P20711); cofactors: pyridoxal 5'-phosphate
   enzyme: L-tryptophan decarboxylase, gene not recorded
   enzyme: tryptophan decarboxylase [Ophiorrhiza pumila], encoded by tdc (Q8H0D7)
   enzyme: tryptophan decarboxylase [Catharanthus roseus], encoded by TDC (P17770); cofactors: pyridoxal 5'-phosphate; inhibited by tryptamine (competitive), D-tryptophan (noncompetitive), p-chloromercuribenzoate
   enzyme: tryptophan decarboxylase [Psilocybe cubensis], encoded by psiD
17. tryptamine + secologanin => 3-α(S)-strictosidine + H2O (EC 4.3.3.2)
   enzyme: strictosidine synthase [Ophiorrhiza pumila], encoded by str (Q94LW9)
   enzyme: strictosidine synthase [Catharanthus roseus], encoded by STR1 (P18417); inhibited by tryptamine, p-chloromercuribenzoate
   enzyme: strictosidine synthase [Ophiorrhiza japonica], encoded by str (B4YSH4)
   follows step 15

Genes (23): GES, TPS1, PfTps-PL, PcTps-C, CYP76B6, 10HGO, NmISY2, ISY, NEPS2, NEPS1, CYP76A26, UGT709C2, CYP72A224, LAMT, CYP72A1, DDC, tdc1, tdc, TDC, tdc2, psiD, str, STR1

The pathway described above is: secologanin and strictosidine biosynthesis

Identifier: PWY-5290
Pathway class: Indole Alkaloid Biosynthesis; Terpenoid Alkaloid Biosynthesis
Linked pathways: geranyl diphosphate -> geranyl diphosphate biosynthesis; 3-α(S)-strictosidine -> ajmaline and sarpagine biosynthesis -> vindoline, vindorosine and vinblastine biosynthesis
Expected taxonomic range: Nothapodytes; Camptotheca; Rubiaceae; Loganiaceae; Apocynaceae
References: PMID 11718718, 2704736, 7887913, 1864846, 11135113, 16262708, 10330473, 18251710

Summary:
Strictosidine is the central branch point metabolite leading to the biosynthesis of a variety of terpenoid indole alkaloids. Terpenoid indole alkaloids are found in a number of plants belonging to the families Apocynaceae, Loganiaceae, Rubiaceae, and Nyssaceae. Several terpenoid indole alkaloids are used in modern medicine. Vinblastine and vincristine are widely used as anticancer drugs, ajmalicine and reserpine as anti-hypertension drugs, and ajmaline as an anti-arrhythmic drug.

It is interesting to note that the biosynthesis of terpenoid indole alkaloids in Catharanthus roseus displays striking intercellular locations. The so-called early-stage enzymes such as tryptophan decarboxylase and strictosidine synthase, for strictosidine biosynthesis, are expressed specifically in the upper and lower epidermis of young leaves. The late-stage enzymes such as desacetoxyvindoline 4-hydroxylase and deacetylvindoline 4-O-acetyltransferase, for vindoline biosynthesis, are expressed in the laticifer and idioblast cells in the leaf mesophyll [PMID 10330473, 16262708].
